Organism: Homo sapiens
Category: Metabolite Pathway / Metabolic

## Summary
Tetrofosmin is a drug that is not metabolized by the human body as determined by current research and biotransformer analysis. Tetrofosmin passes through the liver and is then excreted from the body mainly through the kidney.

## Proteins
Solute carrier organic anion transporter family member 1B1 (SLCO1B1, Q9Y6L6)

## Compounds and other labels in the diagram
Liver

## References
PMID 29126136, PMID 10358072, PMID 10601278, PMID 10644574

Pathway: Tetrofosmin Drug Metabolism (SMP0130660, PW132328)